Bacterio-chlorophyll b (cpd08108) in ModelSEED biochemistry

formula C55H72MgN4O6, charge 0, mass 907.0; SMILES C/C=c1/c2[n]3->[Mg]45<-[N]6=C(C=c7c(C)c(C(C)=O)c([n]74)=Cc3[c-]1C)[C@@H](C)[C@H](CCC(=O)OC/C=C(\C)CCC[C@H](C)CCC[C@H](C)CCCC(C)C)C6=C1c3c(c(C)c([n]35)C=2)C(=O)C1C(=O)OC; InChIKey HMFNUMOFEQZGCR-AMWJYYLKSA-O

Synonyms: Bacteriochlorophyll b; bacteriochlorophyll b

KEGG C11243; MetaCyc CPD-9091

Formed in:
- 3 NADPH + 4 H+ + Geranylgeranyl diphosphate + Bacteriochlorophyllide b <=> 3 NADP + PPi + Bacterio-chlorophyll b (rxn15927)
Consumed in:
- 3 NADP + Bacterio-chlorophyll b <=> 3 NADPH + 4 H+ + geranylgeranyl bacteriochlorophyllide b (rxn42443)
- NADP + Bacterio-chlorophyll b <=> NADPH + 2 H+ + tetrahydrogeranylgeranyl bacteriochlorophyllide b (rxn43703)